Hcrt
Organism: Rattus norvegicus
Protein name: Hypocretin neuropeptide precursor

Receptors in cell-cell communication lists:
- Hcrtr1 (Orexin/Hypocretin receptor type 1): listed by ConnectomeDB2025; PMID 10498827, 11162621, 11250867, 11266181, 12208495, 12606634, 12702704, 14691055, 9491897
- Hcrtr2 (Orexin receptor type 2): listed by ConnectomeDB2025; PMID 12208495, 12702704, 18599270, 9491897
- Npffr2 (Neuropeptide FF receptor 2): listed by ConnectomeDB2025; inferred from the human pair; PMID 12609745